dodecylbenzenesulfonic acid
organism not stated, Comparative Toxicogenomics Database, MeSH C001114

Interactions in context:
- 2-chloro-5-nitrobenzanilide inhibits the reaction [dodecylbenzenesulfonic acid binds to and results in increased activity of PPARG protein] (PMID 24025786)
- dodecylbenzenesulfonic acid binds to and results in increased activity of PPARG protein (PMID 24025786)
